Metronidazole
organism not stated, Comparative Toxicogenomics Database, MeSH D008795

Metronidazole results in decreased activity of protein:
- CYP2C9 (PMID 15869686)
- CYP3A4 (PMID 15855244)

Interactions in context:
- Metronidazole inhibits the reaction [CYP3A4 protein results in increased metabolism of Quinidine] (PMID 15869686)
